MNXR122028: S-adenosyl-L-methionine:naringenin 4'-O-methyltransferase

Reaction: S-adenosyl-L-homocysteine (MNXM1102167) + H(+) (MNXM1) + (2S)-naringenin 4'-methyl ether (MNXM21071) = S-adenosyl-L-methionine (MNXM1363767) + (2S)-naringenin (MNXM738152)
Mass and charge balanced.
Compounds:
- S-adenosyl-L-homocysteine (MNXM1102167; chebi:57856), C14H20N6O5S, charge 0, SMILES NC1=NC=NC2=C1N=CN2[C@@H]1O[C@H](CSCC[C@H]([NH3+])C(=O)[O-])[C@@H](O)[C@H]1O
- H(+) (MNXM1; mnx:PROTON), H, charge 1, SMILES [H+]
- (2S)-naringenin 4'-methyl ether (MNXM21071; chebi:27552), C16H14O5, charge 0, SMILES COC1=CC=C([C@@H]2CC(=O)C3=C(C=C(O)C=C3O)O2)C=C1
- S-adenosyl-L-methionine (MNXM1363767; chebi:59789), C15H23N6O5S, charge 1, SMILES C[S+](CC[C@H]([NH3+])C(=O)[O-])C[C@H]1O[C@@H](N2C=NC3=C2N=CN=C3N)[C@H](O)[C@@H]1O
- (2S)-naringenin (MNXM738152; chebi:17846), C15H12O5, charge 0, SMILES O=C1C[C@@H](C2=CC=C(O)C=C2)OC2=CC(O)=CC(O)=C12
EC numbers: 2.1.1.231 (flavonoid 4'-O-methyltransferase)

The same reaction in each source database:
- KEGG R12213 (S-adenosyl-L-methionine:naringenin 4'-O-methyltransferase): Naringenin + S-Adenosyl-L-methionine <=> Isosakuranetin + S-Adenosyl-L-homocysteine
- MetaCyc RXN-7777 (apigenin 4'-O-methyltransferase; S-adenosyl-L-methionine:5,7,4'-trihydroxyflavone 4'-O-methyltransferase; flavonoid O-methyltransferase; flavonoid methyltransferase): S-adenosyl-L-methionine + (2S)-naringenin => 2 H+ + ponciretin + S-adenosyl-L-homocysteine
- Rhea 73287: (2S)-naringenin + S-adenosyl-L-methionine = (2S)-naringenin 4'-methyl ether + S-adenosyl-L-homocysteine + H(+)
- ModelSEED rxn41286 (apigenin 4'-O-methyltransferase): S-Adenosyl-L-methionine + Naringenin = S-Adenosyl-homocysteine + H+ + Isosakuranetin
